AMP biosynthesis via salvage pathway in Salmonella gallinarum (strain 287/91 / NCTC 13346)

Class: Purine metabolism

Sub-pathway: AMP from ADP
Step 1 of 1: Adenylate kinase, gene adk (SG0498), UniProt B5R612, EC 2.7.4.3
  AMP + ATP = 2 ADP [RHEA:12973]
  Location: Cytoplasm
  Function: Catalyzes the reversible transfer of the terminal phosphate group between ATP and AMP. Plays an important role in cellular energy homeostasis and in adenine nucleotide metabolism.
  Evidence for the pathway: by sequence model

Sub-pathway: AMP from adenine
Step 1 of 1: Adenine phosphoribosyltransferase, gene apt (SG0493), UniProt B5R607, EC 2.4.2.7
  AMP + diphosphate = 5-phospho-alpha-D-ribose 1-diphosphate + adenine [RHEA:16609]
  Location: Cytoplasm
  Function: Catalyzes a salvage reaction resulting in the formation of AMP, that is energically less costly than de novo synthesis.
  Evidence for the pathway: by sequence model
